Pathway figure: Expression of exosome miR-30a-3p was up-regulated in the lead (Pb)-exposed group, suggesting that the abnormal expression of exosome miR-30a-3p derived from osteoclasts may be involved in the Pb-exposed group
Paper: Osteoclast-derived exosomal miR-30a-3p promotes lead exposure-induced osteoporosis by triggering osteoblastic pyroptosis. Yue Gao, et al. Clin Sci (Lond). 2025 Apr;139(7). PMC12204016, S1
Candidate Homo sapiens genes, from OCR of the figure and alias matching: SMR3B, TH, IL1A, IL1B, IL18, IKBKG, NFKB1, GSDMD

Caption: After Pb treatment, miR-30a-3p was up-regulated in OCs. In cell-to-cell communication, Exos-packaged miR-3 0 a-3p secreted from OCs regulates the expression of NF-κβ1 and activates the caspase-1/GSDMD signaling pathway in OBs stimulating pyroptosis. Meanwhile, the inflammasomes IL-1β and IL-18 released from OBs promote the proliferation of OCs. Thus, the homeostasis between bone resorption in OCs and bone formation in OBs is destroyed, which affects the bone remodeling process and induces osteoporosis
